TP63 (tumor protein p63)
Signalling relations curated in SPIKE. Organism: Homo sapiens.

Upstream: MIR203A inhibits (-) TP63 [Lena 2008, PMID 18483491] [Yi 2008, PMID 18311128]
Upstream: MIR302B inhibits (-) TP63. Luciferase activity assay [Scheel 2009, PMID 19342891]
Upstream: TP53 activates (+) TP63 by transcription regulation [Riley 2008, PMID 18431400]
Upstream: CASP8 activates (+) TP63 by proteolytic processing [Sayan 2007, PMID 17581882]
Upstream: CASP3 activates (+) TP63 by proteolytic processing [Sayan 2007, PMID 17581882]
Upstream: EP300 activates (+) TP63 [MacPartlin 2005, PMID 15965232]
Upstream: ITCH inhibits (-) TP63 by ubiquitination [Rossi 2006, PMID 16908849] [Rossi 2006, PMID 16861923]
Upstream: MDM2 inhibits (-) TP63 by physical interaction [Galli 2010, PMID 20571051]
Upstream: FBXW7 inhibits (-) TP63 by ubiquitination [Galli 2010, PMID 20571051]
Downstream: TP63 inhibits (-) MIR193A by transcription regulation [Ory 2011, PMID 21293058]
Downstream: TP63 activates (+) FAS by transcription regulation [Gressner 2005, PMID 15944736]
Downstream: TP63 activates (+) MDM2 by transcription regulation [Galli 2010, PMID 20571051]
Interacts with: GRB2 (IP) [PMID 16713569]; HNRNPK (IP) [PMID 20085233]; PPP1R13B [PMID 14729977]; HNRNPAB (IP) [PMID 12692135, 20085233]; SMAD2 (IP) [PMID 19345189]; FUS (IP) [PMID 20085233]; YAP1 [PMID 11278685]; EP300 [PMID 15965232]; SYNCRIP (IP) [PMID 20085233]; HIPK2 (IP) [PMID 16713569]; TP53 (IP) [PMID 16713569]